Receptor: Gpr31b
Organism: Mus musculus

Ligands in cell-cell communication lists:
12-HETE: listed by MEBOCOST; metabolite receptor; PMID 32918516